Phenytoin
Macaca fascicularis, Comparative Toxicogenomics Database, MeSH D010672

Interactions in context:
- CYP2C protein results in increased hydroxylation of Phenytoin (PMID 9195021)
